Relations of Homo sapiens ELF3 in PhosphoSitePlus, through Pathway Commons

ELF3 has its phosphorylation controlled by PAK1 [PMID 17491012]; PRKCI [PMID 26977885].